Kinetic measurements of one enzymatic reaction
Bacillus subtilis: glucosamine-6-phosphate deaminase (EC 3.5.99.6), nagB (O35000). Source: Further studies on the regulation of amino sugar metabolism in bacillus subtilis (PMID 14343123).
  forward direction; rate law Michaelis-Menten; pH 8, 37 °C; Km(D-Glucosamine 6-phosphate) 0.003 M, concentration(unknown compound) 1.2 mg/ml, concentration(D-Glucosamine 6-phosphate) 0 to 0.001 M
Bacillus subtilis: glucosamine-6-phosphate deaminase (EC 3.5.99.6), nagB (O35000). Source: Structure and kinetics of a monomeric glucosamine-6-phosphate deaminase: Missing link of the NagB superfamily (PMID 15755726).
  forward direction; rate law Substrate inhibition; recombinant; pH 8, 22 °C; concentration(D-Glucosamine 6-phosphate) 3.12e-05 to 0.032 M, Ki(D-Glucosamine 6-phosphate) 0.004 ± 0.0006 M, kcat 28 ± 6 s^-1, Km(D-Glucosamine 6-phosphate) 0.00013 ± 2e-05 M
Escherichia coli: glucosamine-6-phosphate deaminase (EC 3.5.99.6).
  forward direction; rate law Hill Cooperativity; pH 7.7, 30 °C; concentration(N-Acetyl-D-glucosamine 6-phosphate) 0.0002 M, Hill coefficient(D-Glucosamine 6-phosphate) 2.7, Km(D-Glucosamine 6-phosphate) 0.0022 ± 0.0004 M
  reverse direction; rate law Hill Cooperativity; pH 7.7, 30 °C; concentration(N-Acetyl-D-glucosamine 6-phosphate) 0.00025 M, Hill coefficient(NH3) 1.4, Km(NH3) 0.0314 ± 0.0047 M, concentration(NH3) 0 to 0.04 M, concentration(D-Fructose 6-phosphate) 0 to 0.007 M
  reverse direction; rate law Hill Cooperativity; pH 7.7, 30 °C; concentration(NH3) 0.05 M, Hill coefficient(D-Fructose 6-phosphate) 1.4, concentration(D-Fructose 6-phosphate) 0 to 0.007 M, Km(D-Fructose 6-phosphate) 0.0017 ± 0.0003 M, concentration(N-Acetyl-D-glucosamine 6-phosphate) 0.0005 M
Escherichia coli: glucosamine-6-phosphate deaminase (EC 3.5.99.6), nagB (P0A759). Source: Site-directed fluorescence labeling reveals differences on the R-conformer of glucosamine 6-phosphate deaminase of Escherichia coli induced by active or allosteric site ligands at steady state (PMID 16285712).
  forward direction; rate law Allosteric symmetry model (Monod, Wyman, Changeux); recombinant; pH 7.5, 30 °C; unknown 0.02 ± 0.002, unknown 1e+06 ± 4e+04, kcat 153 ± 0.08 s^-1
  forward direction
  forward direction; activated by N-Acetylglucosamine 6-phosphate
  forward direction; activated by N-Acetylglucosamine 6-phosphate; rate law Michaelis-Menten; recombinant; pH 7.5, 30 °C; concentration(N-Acetylglucosamine 6-phosphate) 0.002 M, kcat 153 ± 0.08 s^-1, Km(D-Glucosamine 6-phosphate) 0.0005 ± 4e-05 M, kcat/Km(D-Glucosamine 6-phosphate) 1.43e+05 M^-1 s^-1
  forward direction; rate law Hill Cooperativity; recombinant; pH 7.5, 30 °C; S_half(D-Glucosamine 6-phosphate) 0.0052 ± 4e-05 M, kcat 153 ± 0.08 s^-1
  forward direction; activated by N-Acetylglucosamine 6-phosphate; inhibited by 2-Deoxy-2-aminoglucitol 6-phosphate
  forward direction; activated by N-Acetylglucosamine 6-phosphate; inhibited by 2-Deoxy-2-aminoglucitol 6-phosphate; rate law Competitive inhibition; recombinant; pH 7.5, 30 °C; Ki(2-Deoxy-2-aminoglucitol 6-phosphate) 2.23e-06 ± 4e-07 M, concentration(N-Acetylglucosamine 6-phosphate) 0.002 M
  forward direction; inhibited by 2-Deoxy-2-aminoglucitol 6-phosphate
Escherichia coli: glucosamine-6-phosphate deaminase (EC 3.5.99.6), nagB (P0A759). Source: Sulfhydryl groups of glucosamine-6-phosphate isomerase deaminase from Escherichia coli (PMID 2821923).
  forward direction; activated by N-Acetyl-D-glucosamine 6-phosphate; rate law Hill Cooperativity; pH 7.7, 30 °C; concentration(N-Acetyl-D-glucosamine 6-phosphate) 0.0025 M, Vmax 0.007717 mol s^-1 g^-1, S_half(D-Glucosamine 6-phosphate) 0.0005 ± 4e-05 M, concentration(D-Glucosamine 6-phosphate) 0.0005 to 0.01 M, Hill coefficient(D-Glucosamine 6-phosphate) 2.3
Escherichia coli: glucosamine-6-phosphate deaminase (EC 3.5.99.6), nagB (P0A759). Source: The purification and properties of N-acetylglucosamine 6-phosphate deacetylase from Escherichia coli (PMID 4861885).
  forward direction; rate law Michaelis-Menten; pH 7, 37 °C; concentration(D-Glucosamine 6-phosphate) 0.0005 to 0.008 M, Km(D-Glucosamine 6-phosphate) 0.009 M, concentration(unknown compound) 0.0002 mg/ml
Escherichia coli: glucosamine-6-phosphate deaminase (EC 3.5.99.6), nagB (P0A759). Source: Purification, molecular and kinetic properties of glucosamine-6-phosphate isomerase (deaminase) from Escherichia coli (PMID 6375729).
  reverse direction; rate law Hill Cooperativity; pH 7.7, 30 °C; Km(NH3) 0.0354 ± 0.0026 M, Hill coefficient(NH3) 1.4, concentration(NH3) 0 to 0.04 M, concentration(D-Fructose 6-phosphate) 0 to 0.007 M
Homo sapiens: glucosamine-6-phosphate deaminase (EC 3.5.99.6).
  forward direction; pH 8.5, 37 °C; concentration(unknown compound) 0.06 mg/ml, concentration(D-Glucosamine 6-phosphate) 0 to 0.003 M, Km(D-Glucosamine 6-phosphate) 0.00237 M
  forward direction; pH 8.5, 37 °C; concentration(D-Glucosamine 6-phosphate) 0 to 0.003 M, Km(D-Glucosamine 6-phosphate) 0.000475 M, concentration(N-Acetylglucosamine 6-phosphate) 0.0001 M, concentration(unknown compound) 0.06 mg/ml
  forward direction; pH 8.5, 37 °C; concentration(Mn2+) 0.0005 M, concentration(unknown compound) 0.06 mg/ml, concentration(N-Acetylglucosamine 6-phosphate) 0.0001 M, Km(D-Glucosamine 6-phosphate) 0.00025 M, concentration(D-Glucosamine 6-phosphate) 0 to 0.003 M
  reverse direction; pH 8.5, 37 °C; concentration(NH3) 0.1 M, concentration(D-Fructose 6-phosphate) 0 to 0.05 M, Km(D-Fructose 6-phosphate) 0.0225 M, concentration(unknown compound) 0.09 mg/ml
  reverse direction; pH 8.5, 37 °C; concentration(N-Acetylglucosamine 6-phosphate) 0.0001 M, concentration(unknown compound) 0.09 mg/ml, Km(D-Fructose 6-phosphate) 0.006 M, concentration(D-Fructose 6-phosphate) 0 to 0.05 M, concentration(NH3) 0.1 M
  reverse direction; pH 8.5, 37 °C; concentration(unknown compound) 0.09 mg/ml, concentration(Mn2+) 0.0005 M, Km(D-Fructose 6-phosphate) 0.0035 M, concentration(N-Acetylglucosamine 6-phosphate) 0.0001 M, concentration(D-Fructose 6-phosphate) 0 to 0.05 M, concentration(NH3) 0.1 M
  reverse direction; pH 8.5, 37 °C; concentration(NH3) 0 to 0.1 M, concentration(D-Fructose 6-phosphate) 0.025 M, Km(NH3) 0.114 M, concentration(unknown compound) 0.09 mg/ml
  reverse direction; pH 8.5, 37 °C; concentration(N-Acetylglucosamine 6-phosphate) 0.0001 M, concentration(unknown compound) 0.09 mg/ml, Km(NH3) 0.026 M, concentration(NH3) 0 to 0.1 M, concentration(D-Fructose 6-phosphate) 0.025 M
  reverse direction; pH 8.5, 37 °C; concentration(unknown compound) 0.09 mg/ml, concentration(Mn2+) 0.0005 M, concentration(D-Fructose 6-phosphate) 0.025 M, concentration(N-Acetylglucosamine 6-phosphate) 0.0001 M, Km(NH3) 0.016 M, concentration(NH3) 0 to 0.1 M
Thermococcus kodakaraensis: enzyme, glmD (Q5JDU3). Source: Characterization of a novel glucosamine-6-phosphate deaminase from a hyperthermophilic archaeon (PMID 16199574).
  forward direction; recombinant; pH 8.3, 60 °C; kcat/Km(D-Glucosamine 6-phosphate) 2.88e+05 M^-1 s^-1, concentration(D-Glucosamine 6-phosphate) 0.00333 M, concentration(unknown compound) 0.00167 mg/ml, kcat 97.5 ± 2.1 s^-1, Km(D-Glucosamine 6-phosphate) 0.000339 ± 3.1e-05 M
  reverse direction; recombinant; pH 8.3, 60 °C; concentration(NH3) 0.01 to 0.17 M, kcat/Km(D-Fructose 6-phosphate) 4.02e+04 M^-1 s^-1, kcat 44.2 ± 1.3 s^-1, kcat/Km(NH3) 2330 M^-1 s^-1, concentration(D-Fructose 6-phosphate) 0.005 to 0.008 M, Km(NH3) 0.017 ± 0.0023 M, Km(D-Fructose 6-phosphate) 0.0011 ± 9e-05 M, concentration(unknown compound) 0.0015 mg/ml

Reaction: H2O + D-Glucosamine 6-phosphate <-> NH3 + D-Fructose 6-phosphate (SABIO-RK)